A lipid-related gene of Mus musculus (LIPID MAPS Proteome Database).

GO function: 1-phosphatidylinositol-3-kinase regulator activity (IEA); kinase activity (IEA)
GO component: phosphatidylinositol 3-kinase complex, class IB (IEA)
Domains: Phosphoinositide 3-kinase regulatory subunit 5/6

Together, these records describe Pik3r5, phosphoinositide-3-kinase, regulatory subunit 5, p101 (Mus musculus).